Text mining of the figure suggests these Homo sapiens genes: BAX, G6PD, VDAC1, TRPV1, CAT

Caption: Suggested mode of action of CBD, focusing on some of its known targets, and some inferred from other phenolic compounds. CBD may stimulate calcium uptake into the cell, possibly by channels like TRPV1 and then into the mitochondria, which may involve VDAC1. It could then eventually inhibit the electron transport chain (ETC) and potentially induce the release of hexokinase (HK, which binds to VDAC1; VDAC1 is also key in controlling apoptosis via the BCL/BAX system), and either directly, or indirectly (e.g., by ROS), inhibits other key enzymes in glycolysis, such as G6PDH or GAPDH. This could first stimulate and then inhibit mitochondrial function, providing a powerful adaptive signal; initially, the mitochondrion can swell while it buffers calcium. However, too much calcium influx will eventually lead to overload, loss of membrane potential, and inhibition of ATP production. If the amount of calcium influx is transient, or not too large, the mitochondrion has a number of adaptive strategies, such as mitochondrial permeability transition pore flickering (MPTP) to release excessive calcium and upregulation of antioxidant pathways, which could include the pentose phosphate pathway (PPP). However, if its membrane potential starts to fall, it could start to fission and stimulate mitophagy/autophagy and initially leads to mitochondrial biogenesis and eventually leads to induction of cell death; rapid fragmentation does seem to predispose to cell death. The key effect will be to switch off anabolic growth pathways and enhance stress resistance and catabolism, which could be indicated by a shift in bound NAD(P)H. The outcome is thus likely to be concentration and cell type dependent, as well as dependent on the initial metabolic state of the cell. A key tipping point in relation to cancer is that the sudden influx of calcium will potentially increase TCA activity and potentially flow through the ETC, which will increase ROS and shift carbohydrate flux away from growth to stress resistance, for instance, by inhibiting GAPDH. However, cancer cells are generally a lot more reliant on antioxidant defense systems, as generation of ROS is a key driver of proliferation, so suddenly enhancing mitochondrial ROS is a recognized anticancer strategy as it can tip cancer cells, but not normal cells, toward cell death.
Paper: Cannabidiol Modulates Mitochondrial Redox and Dynamics in MCF7 Cancer Cells: A Study Using Fluorescence Lifetime Imaging Microscopy of NAD(P)H. Rhys Richard Mould, et al. Front Mol Biosci. 2021;8:630107. PMC8144465, F4
Pathway figure: Cannabidiol Modulates Mitochondrial Redox and Dynamics in MCF7 Cancer Cells: A Study Using Fluorescence Lifetime Imaging Microscopy of NAD(P)H
